MIBiG BGC0001337: lazarimide A, lazarimide B, lazarimide C

Organism: uncultured bacterium (NCBI taxon 77133)
Biosynthetic class: other ('Alkaloid')
Locus: KR052816.1, positions 3107-25639. Evidence linking the locus to the compound: Heterologous expression; Gene expression correlated with compound production
Annotation: completeness complete, quality questionable.

Compounds
- lazarimide A: C22H15Cl2N3O6, 487.0338 Da; SMILES O=C1[C@@]2(O)N3C(C4=C([C@@]2(O)C(N1C)=O)C5=CC(Cl)=CC=C5N4)=C(OC)C6=CC(O)=C(Cl)C=C63; bioactivity: cytotoxic; structure evidence: NMR; Mass spectrometry
- lazarimide B: C22H15Cl2N3O5, 471.0389 Da; SMILES COC1=C2N(C3=C1C=CC(Cl)=C3)[C@]1(O)C(=O)N(C)C(=O)[C@]1(O)C1=C2NC2=C1C=C(Cl)C=C2; bioactivity: cytotoxic
- lazarimide C: C20H11Cl2N3O4, 427.0127 Da; SMILES O[C@@]12C(=O)NC(=O)[C@]1(O)C1=C(NC3=C1C=C(Cl)C=C3)C1=C2C2=C(N1)C=C(Cl)C=C2; bioactivity: cytotoxic

Genes, in cluster order
- lzrX1a (AKQ20686.1; 131 aa, - strand): monooxygenase
- lzrX1b (AKQ20687.1; 416 aa, - strand): monooxygenase. predicted role: biosynthetic, additional; domains DAO
- lzrM1 (AKQ20688.1; 230 aa, + strand): N-methyltransferase. predicted role: biosynthetic, additional; domain order oMT
- lzrP (AKQ20689.1; 394 aa, - strand): RebP-like cytochrome p450. predicted role: biosynthetic, additional; domains p450
- lzrC (AKQ20690.1; 555 aa, - strand): RebC-like monooxygenase. predicted role: biosynthetic, additional
- lzrY1 (AKQ20691.1; 254 aa, + strand): putative alpha/beta hydrolase. predicted role: biosynthetic, additional; domains PF00561, Abhydrolase_6
- lzrY2 (AKQ20692.1; 75 aa, + strand): putative alpha/beta hydrolase
- lzrF (AKQ20693.1; 159 aa, - strand): putative flavin reductase. predicted role: biosynthetic, additional
- lzrT1 (AKQ20694.1; 164 aa, - strand): putative cation/H+ antiporter. predicted role: transport
- lzrT2 (AKQ20695.1; 255 aa, - strand): putative cation/H+ antiporter. predicted role: transport
- lzrH1 (AKQ20696.1; 512 aa, - strand): tryptophan-5 halogenase. predicted role: biosynthetic, additional; domains Trp_halogenase, DAO
- lzrM3 (AKQ20697.1; 333 aa, - strand): O-methyltransferase. predicted role: biosynthetic, additional
- lzrX2 (AKQ20698.1; 417 aa, - strand): monooxygenase. predicted role: biosynthetic, additional
- lzrH2 (AKQ20699.1; 530 aa, - strand): tryptophan-6 halogenase. predicted role: biosynthetic, additional; domains Trp_halogenase
- lzrO (AKQ20700.1; 478 aa, + strand): RebO-like L-amino acid oxidase
- lzrD (AKQ20701.1; 977 aa, + strand): RebD-like chromopyrrolic acid synthase. predicted role: biosynthetic; domains indsynth
- lzrG (AKQ20702.1; 365 aa, - strand): cytochrome p450. predicted role: biosynthetic, additional; domains p450
- lzrR (AKQ20703.1; 947 aa, - strand): LuxR-type transcriptional regulator. predicted role: regulatory

References: PMID 26150486